Cysteinyl leukotriene receptor antagonist
KEGG drug group DG01541

## Class
  Anti-allergic agent

## Members
  D00411  Zafirlukast (JAN/USAN/INN)  <US>
  Pranlukast
  D08408  Pranlukast (INN)
  D02732  Pranlukast hydrate (JP18)  <JP>
  Montelukast
  D08229  Montelukast (INN)
  D00529  Montelukast sodium (JP18/USP)  <JP/US>
  D01385  Ibudilast (JP18/INN)  <JP>
  Ablukast
  D02739  Ablukast (USAN/INN)
  D02741  Ablukast sodium (USAN)
  D02384  Verlukast (USAN/INN)
  D02846  Cinalukast (USAN/INN)
  D02848  Pobilukast edamine (USAN)
  D02849  Ritolukast (USAN/INN)
  D02850  Sulukast (USAN/INN)
  D02851  Tomelukast (USAN/INN)
  D04074  Etalocib (USAN)
  D05085  Moxilubant maleate (USAN)
  D06140  Ticolubant (USAN/INN)
  D06659  Tipelukast (USAN)
